MNXR169982: reaction in the MetaNetX namespace

Reaction: UDP (MNXM1102128) + H(+) (MNXM1) + 4-methoxy-17beta-estradiol 3-O-(beta-D-glucuronate) (MNXM745128) = 4-methoxy-17beta-estradiol (MNXM1103375) + UDP-alpha-D-glucuronate (MNXM1104890)
Mass and charge balanced.
Compounds:
- UDP (MNXM1102128; chebi:58223), C9H11N2O12P2, charge -3, SMILES O=C1C=CN([C@@H]2O[C@H](COP(=O)([O-])OP(=O)([O-])[O-])[C@@H](O)[C@H]2O)C(=O)N1
- H(+) (MNXM1; mnx:PROTON), H, charge 1, SMILES [H+]
- 4-methoxy-17beta-estradiol 3-O-(beta-D-glucuronate) (MNXM745128; chebi:136976), C25H33O9, charge -1, SMILES COC1=C(O[C@@H]2O[C@H](C(=O)[O-])[C@@H](O)[C@H](O)[C@H]2O)C=CC2=C1CC[C@@H]1[C@@H]2CC[C@]2(C)[C@@H](O)CC[C@@H]12
- 4-methoxy-17beta-estradiol (MNXM1103375; chebi:136975), C19H26O3, charge 0, SMILES COC1=C2CC[C@@H]3[C@H](CC[C@]4(C)[C@@H](O)CC[C@@H]34)C2=CC=C1O
- UDP-alpha-D-glucuronate (MNXM1104890; chebi:58052), C15H19N2O18P2, charge -3, SMILES O=C1C=CN([C@@H]2O[C@H](COP(=O)([O-])OP(=O)([O-])O[C@H]3O[C@H](C(=O)[O-])[C@@H](O)[C@H](O)[C@H]3O)[C@@H](O)[C@H]2O)C(=O)N1

The same reaction in each source database:
- Rhea 53080: 4-methoxy-17beta-estradiol + UDP-alpha-D-glucuronate = 4-methoxy-17beta-estradiol 3-O-(beta-D-glucuronate) + UDP + H(+)
